MAPK pathway mediates ethylene signaling in plants
A MAPK pathway mediates ethylene signaling in plants. Fatma Ouaked, et al. EMBO J. 2003 Mar 17;22(6):1282-1288. PMC151067, F6

Fig. 6. Proposed model of the MAPK pathway mediating ethylene signaling in plants. The histidine kinase ETR1 functions as an ethylene receptor and activates CTR1 in the absence of ethylene. CTR1 is a negative regulator of the MAPKK SIMKK and the MAPKs SIMK/MMK3 in Medicago, and MPK6/13 in Arabidopsis. In the presence of ethylene, ETR1 and CTR1 become inactivated, relieving SIMKK from inhibition. Subsequent activation of the MAPKs activates gene expression of ethylene-responsive genes via direct activation of EIN2 and EIN3 or through other factors.

Text mining of the figure suggests these Homo sapiens genes: MAPK14, GSTA2, MAP2K5, MAPK1, ETF1, MAP2K3, MAP2K4, MAP2K7, MAPK12, MAPK3, MAPK11, MAPK10, MAPK13, MAPK8, MAP2K6, MAPK9
